human milk oligosaccharide degradation locus of Halorubrum lacusprofundi (PUL0266)

Experimentally studied polysaccharide utilization locus (dbCAN-PUL).
Substrate: human milk oligosaccharide
Direction: degradation
Organism: Halorubrum lacusprofundi
Genome: NC_012028.1, 114293-135268
Loci: HLAC_RS14125-HLAC_RS14200  (Hlac_2855-Hlac_2872)
Evidence: enzyme activity assay
PMID: 23320757
CAZyme families: GH36,GH42
Paper: Cloning, overexpression, purification, and characterization of a polyextremophilic beta-galactosidase from the Antarctic haloarchaeon Halorubrum lacusprofundi. 23320757, BMC Biotechnol. 2013 Jan 16;13:3. doi: 10.1186/1472-6750-13-3.

BACKGROUND: Halorubrum lacusprofundi is a cold-adapted halophilic archaeon isolated from Deep Lake, a perennially cold and hypersaline lake in Antarctica. Its genome sequencing project was recently completed, providing access to many genes predicted to encode polyextremophilic enzymes active in both extremely high salinity and cold temperatures. RESULTS: Analysis of the genome sequence of H. lacusprofundi showed a gene cluster for carbohydrate utilization containing a glycoside hydrolase family 42 beta-galactosidase gene, named bga. In order to study the biochemical properties of the beta-galactosidase enzyme, the bga gene was PCR amplified, cloned, and expressed in the genetically tractable haloarchaeon Halobacterium sp. NRC-1 under the control of a cold shock protein (cspD2) gene promoter. The recombinant beta-galactosidase protein was produced at 20-fold higher levels compared to H. lacusprofundi, purified using gel filtration and hydrophobic interaction chromatography, and identified by SDS-PAGE, LC-MS/MS, and ONPG hydrolysis activity. The purified enzyme was found to be active over a wide temperature range (-5 to 60 degrees C) with an optimum of 50 degrees C, and 10% of its maximum activity at 4 degrees C. The enzyme also exhibited extremely halophilic character, with maximal activity in either 4 M NaCl or KCl. The polyextremophilic beta-galactosidase was also stable and active in 10-20% alcohol-aqueous solutions, containing methanol, ethanol, n-butanol, or isoamyl alcohol. CONCLUSION: The H. lacusprofundi beta-galactosidase is a polyextremophilic enzyme active in high salt concentrations and low and high temperature. The enzyme is also active in aqueous-organic mixed solvents, with potential applications in synthetic chemistry. H. lacuprofundi proteins represent a significant biotechnology resource and for developing insights into enzyme catalysis under water limiting conditions. This study provides a system for better understanding how H. lacusprofundi is successful in a perennially cold, hypersaline environment, with relevance to astrobiology.

Genes in order:

HLAC_RS14125, 1-1167 (+): ISH3-like element ISHla1 family transposase
HLAC_RS14135, 2965-4137 (+): ISH3-like element ISHla8 family transposase
HLAC_RS14140 (eda), 5030-5668 (-): bifunctional 4-hydroxy-2-oxoglutarate aldolase/2-dehydro-3-deoxy-phosphogluconate aldolase
HLAC_RS14145, 5729-6475 (-): transcription factor, HTH_5,DBD-SUPERFAMILY + 0040266
HLAC_RS14150, 6800-8158 (+): transporter, TC 3.A.1.1.4
HLAC_RS14155, 8177-9247 (+): transporter, TC 3.A.1.1.4
HLAC_RS14160, 9247-10083 (+): transporter, TC 3.A.1.1.4
HLAC_RS14165, 10086-11207 (+): transporter, TC 3.A.1.1.16
HLAC_RS14170 (dgoD), 11214-12362 (+): galactonate dehydratase
HLAC_RS14175, 12403-13257 (+): SDR family oxidoreductase
HLAC_RS14180, 13305-15407 (-): CAZyme, GH42
HLAC_RS14185, 15537-17576 (+): CAZyme, GH36
HLAC_RS14190, 17707-18663 (+): signal transduction protein, PfkB
HLAC_RS14195, 19274-19705 (+): IS200/IS605-like element ISHla17 family transposase
HLAC_RS14200, 19702-20976 (+): transposase